Curated chemical-gene interactions, Comparative Toxicogenomics Database
Organism: Cricetulus griseus

The compound results in increased mutagenesis of gene:
- HPRT1 (PMID 7556113)

Compound: 4-aminophenol (MeSH C026729)
